LAS-995 biosynthetic gene cluster from  Sphingobium  yanoikuyae  ATCC 51230 (MIBiG BGC0003107)

Organism:  Sphingobium  yanoikuyae  ATCC 51230 (NCBI taxon 883163)
Biosynthetic class: ribosomal, RiPP (RiPP type Lasso peptide)
Locus: JH992904.1, positions 5045200-5067520. Evidence linking the locus to the compound: Heterologous expression [doi:10.1002/bip.22326]; Correlation of genomic and metabolomic data [doi:10.1002/bip.22326]
Annotation: completeness complete, quality low, entry pending.

Compounds
LAS-995: class Macrocyclic; bioactivity: antibacterial; structure evidence: MS/MS [doi:10.1038/s41564-023-01524-6]

Genes, in cluster order
HMPREF9718_04572 (EKU73209.1; 457 aa, + strand): hypothetical protein. predicted role: regulatory
HMPREF9718_04573 (EKU73210.1; 160 aa, + strand): protein hfq
HMPREF9718_04574 (EKU73211.1; 443 aa, + strand): GTP-binding protein HflX
HMPREF9718_04575 (EKU73212.1; 301 aa, - strand): hypothetical protein
HMPREF9718_04576 (EKU73213.1; 443 aa, - strand): hypothetical protein
HMPREF9718_04577 (EKU73214.1; 167 aa, - strand): hypothetical protein
HMPREF9718_04578 (EKU73215.1; 256 aa, - strand): MazG family protein
HMPREF9718_04579 (EKU73216.1; 580 aa, - strand): hypothetical protein. predicted role: transport
HMPREF9718_04580 (EKU73217.1; 320 aa, - strand): hypothetical protein
HMPREF9718_04581 (EKU73218.1; 629 aa, - strand): asparagine synthase (glutamine-hydrolyzing). predicted role: biosynthetic; domains GATase_7, Asn_synthase
HMPREF9718_04582 (EKU73219.1; 144 aa, - strand): hypothetical protein. predicted role: biosynthetic; domains PF13471
HMPREF9718_04583 (EKU73220.1; 99 aa, - strand): hypothetical protein. predicted role: biosynthetic; domains Lasso_Fused_RRE, Stand_Alone_Lasso_RRE, PF05402
HMPREF9718_04584 (EKU73221.1; 46 aa, - strand): hypothetical protein
HMPREF9718_04585 (EKU73222.1; 64 aa, - strand): hypothetical protein
HMPREF9718_04586 (EKU73223.1; 43 aa, - strand): hypothetical protein
HMPREF9718_04587 (EKU73224.1; 186 aa, + strand): hypothetical protein
HMPREF9718_04588 (EKU73225.1; 564 aa, - strand): hypothetical protein

References: doi:10.1002/bip.22326, doi:10.1038/s41564-023-01524-6